SPTAN1 (Homo sapiens): relations recorded in PhosphoSitePlus

SPTAN1 has its phosphorylation controlled by SRC [PMID 12446661, 18180459, 19690332, 20562096, 20736484, 21406692 and 3 more].
SPTAN1 has its state changed by SRC [PMID 7529876, 12387730, 12446661, 18180459, 19690332, 20562096 and 5 more].